# TBCD-ARL2-tubulin(beta) complex

Organism: Homo sapiens
Source: CORUM
Cell line: HEK293T cells
Purification: molecular sieving; blue native page
Reference: PMID 28126905

The authors state that it was impossible to specify the isoform of tubulin-beta. We used Tubulin beta chain (P07437).

Subunits (3):
- TBCD (tubulin folding cofactor D): Tubulin-specific chaperone D
- ARL2 (ARF like GTPase 2): ADP-ribosylation factor-like protein 2
- TUBB (tubulin beta class I): Tubulin beta chain

Functions: microtubule cytoskeleton organization; microtubule polymerization
